CMP-N-acetyl-beta-neuraminate(in) + CMP(out) = CMP-N-acetyl-beta-neuraminate(out) + CMP(in)
Rhea reaction RHEA:67724

Participants:
- CMP-N-acetyl-beta-neuraminate [CMP-N-acetyl-β-neuraminate(2−)] (inside): CHEBI:57812; formula C20H29N4O16P, charge -2; SMILES CC(=O)N[C@H]1[C@H]([C@H](O)[C@H](O)CO)O[C@](OP(=O)([O-])OC[C@H]2O[C@@H](n3ccc(N)nc3=O)[C@H](O)[C@@H]2O)(C(=O)[O-])C[C@@H]1O
- CMP [cytidine 5'-monophosphate(2−)] (outside): CHEBI:60377; formula C9H12N3O8P, charge -2; SMILES Nc1ccn([C@@H]2O[C@H](COP(=O)([O-])[O-])[C@@H](O)[C@H]2O)c(=O)n1
- CMP-N-acetyl-beta-neuraminate [CMP-N-acetyl-β-neuraminate(2−)] (outside): CHEBI:57812; formula C20H29N4O16P, charge -2; SMILES CC(=O)N[C@H]1[C@H]([C@H](O)[C@H](O)CO)O[C@](OP(=O)([O-])OC[C@H]2O[C@@H](n3ccc(N)nc3=O)[C@H](O)[C@@H]2O)(C(=O)[O-])C[C@@H]1O
- CMP [cytidine 5'-monophosphate(2−)] (inside): CHEBI:60377; formula C9H12N3O8P, charge -2; SMILES Nc1ccn([C@@H]2O[C@H](COP(=O)([O-])[O-])[C@@H](O)[C@H]2O)c(=O)n1
Reaction SMILES (left to right): [H][C@@]1([C@H](O)[C@H](O)CO)O[C@](OP(=O)([O-])OC[C@H]2O[C@@H](N3C=CC(N)=NC3=O)[C@H](O)[C@@H]2O)(C(=O)[O-])C[C@H](O)[C@H]1NC(C)=O.NC1=NC(=O)N([C@@H]2O[C@H](COP(=O)([O-])[O-])[C@@H](O)[C@H]2O)C=C1>>[H][C@@]1([C@H](O)[C@H](O)CO)O[C@](OP(=O)([O-])OC[C@H]2O[C@@H](N3C=CC(N)=NC3=O)[C@H](O)[C@@H]2O)(C(=O)[O-])C[C@H](O)[C@H]1NC(C)=O.NC1=NC(=O)N([C@@H]2O[C@H](COP(=O)([O-])[O-])[C@@H](O)[C@H]2O)C=C1
Status: approved, transport across a membrane, chemically balanced.
Cross-references: Reactome R-HSA-727807.4

Enzymes curated in Swiss-Prot (3 proteins, 3 organisms):
- Cricetulus griseus (Chinese hamster) (Cricetulus barabensis griseus): SLC35A1, CMP-sialic acid transporter (O08520; experimental; PMID:9310377)
- Homo sapiens (Human): SLC35A1, CMP-sialic acid transporter (P78382; experimental; PMID:12682060, PMID:15576474)
- Mus musculus (Mouse): Slc35a1, CMP-sialic acid transporter (Q61420; experimental; PMID:10085119, PMID:30985278, PMID:34015330, PMID:8755516)

Literature: PMID:11714280, PMID:30985278, PMID:31133698, PMID:12682060
